Organism: Leuconostoc citreum (strain KM20)

Sub-pathway: chorismate from D-erythrose 4-phosphate and phosphoenolpyruvate
Step 2 of 7: 3-dehydroquinate synthase, gene aroB (LCK_00699), UniProt B1MYC9, EC 4.2.3.4
  7-phospho-2-dehydro-3-deoxy-D-arabino-heptonate = 3-dehydroquinate + phosphate [RHEA:21968]
  Cofactors: Co(2+), Zn(2+), NAD(+)
  Location: Cytoplasm
  Function: Catalyzes the conversion of 3-deoxy-D-arabino-heptulosonate 7-phosphate (DAHP) to dehydroquinate (DHQ).
  Evidence for the pathway: by sequence model
Step 6 of 7: 3-phosphoshikimate 1-carboxyvinyltransferase, gene aroA (LCK_00701), UniProt B1MYD1, EC 2.5.1.19
  3-phosphoshikimate + phosphoenolpyruvate => 5-O-(1-carboxyvinyl)-3-phosphoshikimate + phosphate [RHEA:21256]
  Location: Cytoplasm
  Evidence for the pathway: by sequence model
Step 7 of 7: Chorismate synthase, gene aroC (LCK_00700), UniProt B1MYD0, EC 4.2.3.5
  5-O-(1-carboxyvinyl)-3-phosphoshikimate = chorismate + phosphate [RHEA:21020]
  Cofactors: FMNH2
  Function: Catalyzes the anti-1,4-elimination of the C-3 phosphate and the C-6 proR hydrogen from 5-enolpyruvylshikimate-3-phosphate (EPSP) to yield chorismate, which is the branch point compound that serves as the starting substrate for the three terminal pathways of aromatic amino acid biosynthesis. This reaction introduces a second double bond into the aromatic ring system.
  Evidence for the pathway: by sequence model

Pathway: chorismate biosynthesis (metabolic intermediate biosynthesis) in Leuconostoc citreum (strain KM20).
